Organism: Aspergillus fumigatus (strain ATCC MYA-4609 / CBS 101355 / FGSC A1100 / Af293) (Neosartorya fumigata)

Sub-pathway: sulfite from sulfate
Step 1 of 3: Sulfate adenylyltransferase, gene met3, UniProt Q4WWN8, EC 2.7.7.4
  sulfate + ATP + H(+) = adenosine 5'-phosphosulfate + diphosphate [RHEA:18133]
  Regulation: Allosterically inhibited by 3'-phosphoadenosine 5'-phosphosulfate (PAPS).
  Location: Cytoplasm
  Evidence for the pathway: by sequence model

Pathway: hydrogen sulfide biosynthesis (sulfur metabolism) in Aspergillus fumigatus (strain ATCC MYA-4609 / CBS 101355 / FGSC A1100 / Af293) (Neosartorya fumigata).
